Glycolysis in Schizosaccharomyces pombe (strain 972 / ATCC 24843) (Fission yeast)

Class: Carbohydrate degradation

Sub-pathway: D-glyceraldehyde 3-phosphate and glycerone phosphate from D-glucose
Step 1 of 4: Hexokinase-1, gene hxk1, UniProt Q09756, EC 2.7.1.1
  a D-hexose + ATP => a D-hexose 6-phosphate + ADP + H(+) [RHEA:22740] PMID:9790975, PMID:8549830
  D-mannose + ATP => D-mannose 6-phosphate + ADP + H(+) [RHEA:11028] PMID:9790975, PMID:8549830
  D-fructose + ATP => D-fructose 6-phosphate + ADP + H(+) [RHEA:16125] PMID:9790975, PMID:8549830
  D-glucose + ATP => D-glucose 6-phosphate + ADP + H(+) [RHEA:17825] PMID:9790975, PMID:8549830
  Function: Catalyzes the phosphorylation of hexose (six-carbon sugars) to hexose 6-phosphate (PubMed:8549830, PubMed:9790975). Phosphorylates D-fructose, D-mannose and, to a lower extent, D-glucose (PubMed:8549830, PubMed:9790975). Compared to hxk2, has low affinity for D-glucose (PubMed:8549830, PubMed:9790975).
  Evidence for the pathway: curator inference (PMID:8549830)
Step 1 of 4: Hexokinase-2, gene hxk2, UniProt P50521, EC 2.7.1.1
  a D-hexose + ATP => a D-hexose 6-phosphate + ADP + H(+) [RHEA:22740] PMID:9790975, PMID:8549830
  D-mannose + ATP => D-mannose 6-phosphate + ADP + H(+) [RHEA:11028] PMID:9790975, PMID:8549830
  D-fructose + ATP => D-fructose 6-phosphate + ADP + H(+) [RHEA:16125] PMID:9790975, PMID:8549830
  D-glucose + ATP => D-glucose 6-phosphate + ADP + H(+) [RHEA:17825] PMID:9790975, PMID:8549830
  Function: Catalyzes the phosphorylation of hexose (six-carbon sugars) to hexose 6-phosphate (PubMed:8549830, PubMed:9790975). Phosphorylates D-glucose, D-fructose and D-mannose (PubMed:8549830, PubMed:9790975). Compared to hxk1, has a much higher affinity for D-glucose (PubMed:8549830, PubMed:9790975). Constitutes the initial enzyme of glycolysis by catalyzing the phosphorylation of glucose to D-glucose 6-phosphate (Probable).
  Evidence for the pathway: curator inference (PMID:8549830)
Step 2 of 4: Glucose-6-phosphate isomerase, gene pgi1, UniProt P78917, EC 5.3.1.9, 5.1.3.-
  alpha-D-glucose 6-phosphate <=> beta-D-fructose 6-phosphate [RHEA:11816]
  alpha-D-glucose 6-phosphate <=> beta-D-glucose 6-phosphate [RHEA:16249]
  alpha-D-fructose 6-phosphate <=> beta-D-fructose 6-phosphate [RHEA:85579]
  alpha-D-mannose 6-phosphate <=> beta-D-mannose 6-phosphate [RHEA:85583]
  D-glucose 6-phosphate <=> D-mannose 6-phosphate [RHEA:85575]
  Location: Cytoplasm, cytosol
  Evidence for the pathway: curator inference
Step 3 of 4: ATP-dependent 6-phosphofructokinase, gene pfk1, UniProt O42938, EC 2.7.1.11
  beta-D-fructose 6-phosphate + ATP = beta-D-fructose 1,6-bisphosphate + ADP + H(+) [RHEA:16109] PMID:11015725
  Cofactors: Mg(2+)
  Regulation: Allosterically activated by ADP, AMP, or fructose 2,6-bisphosphate, and allosterically inhibited by ATP or citrate.
  Location: Cytoplasm
  Function: Catalyzes the phosphorylation of D-fructose 6-phosphate to fructose 1,6-bisphosphate by ATP, the first committing step of glycolysis. May also have a role in cell cycle regulation.
  Evidence for the pathway: by sequence model
Step 4 of 4: Fructose-bisphosphate aldolase, gene fba1, UniProt P36580, EC 4.1.2.13
  beta-D-fructose 1,6-bisphosphate = D-glyceraldehyde 3-phosphate + dihydroxyacetone phosphate [RHEA:14729]
  Cofactors: Zn(2+)

Sub-pathway: D-glyceraldehyde 3-phosphate from glycerone phosphate
Step 1 of 1: Triosephosphate isomerase, gene tpi1, UniProt P07669, EC 5.3.1.1
  D-glyceraldehyde 3-phosphate = dihydroxyacetone phosphate [RHEA:18585] PMID:3912263
  Evidence for the pathway: curator inference (PMID:3912263)

Sub-pathway: pyruvate from D-glyceraldehyde 3-phosphate
Step 1 of 5: Glyceraldehyde-3-phosphate dehydrogenase 2, gene gpd3, UniProt O43026, EC 1.2.1.12
  D-glyceraldehyde 3-phosphate + phosphate + NAD(+) = (2R)-3-phospho-glyceroyl phosphate + NADH + H(+) [RHEA:10300]
  Location: Cytoplasm
Step 1 of 5: Glyceraldehyde-3-phosphate dehydrogenase 1, gene tdh1, UniProt P78958, EC 1.2.1.12
  D-glyceraldehyde 3-phosphate + phosphate + NAD(+) = (2R)-3-phospho-glyceroyl phosphate + NADH + H(+) [RHEA:10300]
  Location: Cytoplasm
Step 2 of 5: Phosphoglycerate kinase, gene pgk1, UniProt O60101, EC 2.7.2.3
  (2R)-3-phosphoglycerate + ATP = (2R)-3-phospho-glyceroyl phosphate + ADP [RHEA:14801]
  Cofactors: Mg(2+)
  Location: Cytoplasm. Mitochondrion
  Evidence for the pathway: by similarity
Step 3 of 5: Phosphoglycerate mutase, gene gpm1, UniProt P36623, EC 5.4.2.11
  (2R)-2-phosphoglycerate = (2R)-3-phosphoglycerate [RHEA:15901]
Step 4 of 5: Enolase 1-1, gene eno101, UniProt P40370, EC 4.2.1.11
  (2R)-2-phosphoglycerate = phosphoenolpyruvate + H2O [RHEA:10164]
  Cofactors: Mg(2+)
  Location: Cytoplasm
Step 4 of 5: Enolase 1-2, gene eno102, UniProt Q8NKC2, EC 4.2.1.11
  (2R)-2-phosphoglycerate = phosphoenolpyruvate + H2O [RHEA:10164]
  Cofactors: Mg(2+)
  Location: Cytoplasm
Step 5 of 5: Pyruvate kinase, gene pyk1, UniProt Q10208, EC 2.7.1.40
  pyruvate + ATP = phosphoenolpyruvate + ADP + H(+) [RHEA:18157]
  Cofactors: Mg(2+), K(+)
